Reaction: H(+) (MNXM1) + O-(S-2E-hexadecenoylpantetheine-4'-phosphoryl)-L-serine residue (MNXM728712) + NADPH (MNXM738702) = NADP(+) (MNXM5) + O-(S-hexadecanoylpantetheine-4'-phosphoryl)-L-serine residue (MNXM728537)
Mass and charge balanced.
Compounds:
- H(+) (MNXM1; mnx:PROTON), H, charge 1, SMILES [H+]
- O-(S-2E-hexadecenoylpantetheine-4'-phosphoryl)-L-serine residue (MNXM728712; chebi:78481), C30H53N3O9PS*2, charge -1, SMILES [*]N[C@@H](COP(=O)([O-])OCC(C)(C)[C@@H](O)C(=O)NCCC(=O)NCCSC(=O)/C=C/CCCCCCCCCCCCC)C([*])=O
- NADPH (MNXM738702; chebi:57783), C21H26N7O17P3, charge -4, SMILES NC(=O)C1=CN([C@@H]2O[C@H](COP(=O)([O-])OP(=O)([O-])OC[C@H]3O[C@@H](N4C=NC5=C4N=CN=C5N)[C@H](OP(=O)([O-])[O-])[C@@H]3O)[C@@H](O)[C@H]2O)C=CC1
- NADP(+) (MNXM5; chebi:58349), C21H25N7O17P3, charge -3, SMILES NC(=O)C1=CC=C[N+]([C@@H]2O[C@H](COP(=O)([O-])OP(=O)([O-])OC[C@H]3O[C@@H](N4C=NC5=C4N=CN=C5N)[C@H](OP(=O)([O-])[O-])[C@@H]3O)[C@@H](O)[C@H]2O)=C1
- O-(S-hexadecanoylpantetheine-4'-phosphoryl)-L-serine residue (MNXM728537; chebi:78483), C30H55N3O9PS*2, charge -1, SMILES [*]N[C@@H](COP(=O)([O-])OCC(C)(C)[C@@H](O)C(=O)NCCC(=O)NCCSC(=O)CCCCCCCCCCCCCCC)C([*])=O

The same reaction in each source database:
- MetaCyc: a palmitoyl-[acp] + NADP+ <= a (2E)-hexadec-2-enoyl-[acp] + NADPH + H+
- MetaCyc: a palmitoyl-[acp domain within a fatty acid synthase] + NADP+ <= a (2E)-hexadec-2-enoyl-[acp domain within a fatty acid synthase] + NADPH + H+

Names: trans hexadecenoyl-[acp] reductase (NADPH, B-specific); enoyl-[acyl-carrier-protein] reductase (NADPH, Si-specific); enoyl-[acyl-carrier-protein] reductase; enoyl-[acyl-carrier-protein] reductase (NADPH, Re-specific); fatty-acid synthase system; fatty-acyl-CoA synthase system
EC numbers: 1.3.1.10 (enoyl-[acyl-carrier-protein] reductase (NADPH, Si-specific)); 1.3.1.104 (enoyl-[acyl-carrier-protein] reductase); 1.3.1.39 (enoyl-[acyl-carrier-protein] reductase (NADPH, Re-specific)); 2.3.1.85 (fatty-acid synthase system); 2.3.1.86 (fatty-acyl-CoA synthase system)
Source identifiers: MetaCyc RXN-9542, MetaCyc RXN66-642
MetaNetX MNXR149095
